Organism: Arabidopsis thaliana
Source: GreenCells
Tissue: root

Published markers (6):
- AT1G33090 (MATE efflux family protein): AT1G33090; https://doi.org/10.1104/pp.18.01482
- AT1G45545 (WEAK CHLOROPLAST MOVEMENT UNDER BLUE LIGHT-like protein (DUF827)): WEL2; https://doi.org/10.1104/pp.18.01482
- AT2G46380 (extra-large G-like protein, putative (DUF3133)): AT2G46380; https://doi.org/10.1104/pp.18.01482
- AT3G51410 (hypothetical protein (DUF241)): AT3G51410; https://doi.org/10.1104/pp.18.01482
- DES-1-LIKE (fatty acid desaturase family protein): DES-1-LIKE; https://doi.org/10.1104/pp.18.01482
- SCAMP4 (Secretory carrier membrane protein (SCAMP) family protein): SCAMP2; https://doi.org/10.1104/pp.18.01482

Cell type: Trichoblasts, root
